Equation: (R)-acetoin + NAD(+) = diacetyl + NADH + H(+)
Left side:
- (R)-acetoin: CHEBI:15686; formula C4H8O2, charge 0; SMILES CC(=O)[C@@H](C)O
- NAD(+) [NAD(1−)]: CHEBI:57540; formula C21H26N7O14P2, charge -1; SMILES NC(=O)c1ccc[n+]([C@@H]2O[C@H](COP(=O)([O-])OP(=O)([O-])OC[C@H]3O[C@@H](n4cnc5c(N)ncnc54)[C@H](O)[C@@H]3O)[C@@H](O)[C@H]2O)c1
Right side:
- diacetyl [butane-2,3-dione]: CHEBI:16583; formula C4H6O2, charge 0; SMILES CC(=O)C(C)=O
- NADH [NADH(2−)]: CHEBI:57945; formula C21H27N7O14P2, charge -2; SMILES NC(=O)C1=CN([C@@H]2O[C@H](COP(=O)([O-])OP(=O)([O-])OC[C@H]3O[C@@H](n4cnc5c(N)ncnc54)[C@H](O)[C@@H]3O)[C@@H](O)[C@H]2O)C=CC1
- H(+) [hydron]: CHEBI:15378; formula H, charge 1; SMILES [H+]
Reaction SMILES (left to right): CC(=O)[C@@H](C)O.NC(=O)C1=CC=C[N+]([C@@H]2O[C@H](COP(=O)([O-])OP(=O)([O-])OC[C@H]3O[C@@H](N4C=NC5=C4N=CN=C5N)[C@H](O)[C@@H]3O)[C@@H](O)[C@H]2O)=C1>>CC(=O)C(C)=O.NC(=O)C1=CN([C@@H]2O[C@H](COP(=O)([O-])OP(=O)([O-])OC[C@H]3O[C@@H](N4C=NC5=C4N=CN=C5N)[C@H](O)[C@@H]3O)[C@@H](O)[C@H]2O)C=CC1.[H+]
Status: approved, chemically balanced.
Specific form of: a secondary alcohol + NAD(+) = a ketone + NADH + H(+) (RHEA:10740)

Enzymes curated in Swiss-Prot (1 proteins, 1 organisms):
- Saccharomyces cerevisiae (strain ATCC 204508 / S288c) (Baker's yeast): BDH2 (P39713)

Literature: PMID:2222122, PMID:10938079

Enzyme classification: EC 1.1.1.303, diacetyl reductase [(R)-acetoin forming]
Gene Ontology function: GO:0052587 diacetyl reductase ((R)-acetoin forming) (NAD+) activity
Cross-references: MetaCyc ACETOINDEHYDROG-RXN; MetaCyc RXN-11036; KEGG R02343; KEGG R02855
Rhea entry RHEA:22900.
